Organism: Mus musculus

Receptors in cell-cell communication lists:
- Erbb4 (Receptor tyrosine-protein kinase erbB-4): listed by Baccin 2020, Cain 2020, CellChatDB v2, CellTalkDB, ConnectomeDB2025, NicheNet v1, OmniPath ligrecextra, Skelly 2018, Yuzwa 2016; NRG signalling; secreted signaling; KEGG: mmu04012; inferred from the human pair; stimulation; GrowthFactor; secreted ligand; curators' verdict: not expressed; PMID 17432114, 9275162, 9772300, 23331499, 14967450, 18988627, 7477375
- Erbb3 (Receptor tyrosine-protein kinase erbB-3): listed by CellTalkDB, ConnectomeDB2025, LIANA mouse consensus, OmniPath ligrecextra; inferred from the human pair; PMID 17432114, 9772300
- Egfr (Epidermal growth factor receptor): listed by ConnectomeDB2025, LIANA mouse consensus; inferred from the human pair; PMID 9772300
- Erbb2 (Receptor tyrosine-protein kinase erbB-2): listed by ConnectomeDB2025, OmniPath ligrecextra; inferred from the human pair; PMID 9772300
- Erbb2+Erbb4: listed by CellChatDB v2, LIANA mouse consensus; NRG signalling; secreted signaling; KEGG: mmu04012

Ligand: Nrg3
Protein name: Pro-neuregulin-3, membrane-bound isoform